D-galactose 6-phosphate degradation in Streptococcus pyogenes serotype M3 (strain ATCC BAA-595 / MGAS315)

Class: Carbohydrate metabolism

Sub-pathway: D-tagatose 6-phosphate from D-galactose 6-phosphate
Step 1 of 1: Galactose-6-phosphate isomerase subunit LacA 1, gene lacA1 (SpyM3_1485), UniProt P0DC04, EC 5.3.1.26
  aldehydo-D-galactose 6-phosphate = keto-D-tagatose 6-phosphate [RHEA:13033]
  Evidence for the pathway: by sequence model
Step 1 of 1: Galactose-6-phosphate isomerase subunit LacA 2, gene lacA2 (SpyM3_1659), UniProt P0DC06, EC 5.3.1.26
  aldehydo-D-galactose 6-phosphate = keto-D-tagatose 6-phosphate [RHEA:13033]
  Evidence for the pathway: by sequence model
Step 1 of 1: Galactose-6-phosphate isomerase subunit LacB 1, gene lacB1 (SpyM3_1484), UniProt P0DC08, EC 5.3.1.26
  aldehydo-D-galactose 6-phosphate = keto-D-tagatose 6-phosphate [RHEA:13033]
  Evidence for the pathway: by sequence model
Step 1 of 1: Galactose-6-phosphate isomerase subunit LacB 2, gene lacB2 (SpyM3_1658), UniProt P0DC10, EC 5.3.1.26
  aldehydo-D-galactose 6-phosphate = keto-D-tagatose 6-phosphate [RHEA:13033]
  Evidence for the pathway: by sequence model
